MNXR129900: 20alpha-hydroxysteroid dehydrogenase

Reaction: Unknown (MNXM1104963) + NADP(+) (MNXM5) = bornane-2,3-dione (MNXM44585) + NADPH (MNXM738702)
Not balanced or not checked.
EC numbers: 1.1.1.149 (20alpha-hydroxysteroid dehydrogenase); 1.1.1.213 (3alpha-hydroxysteroid dehydrogenase (Re-specific)); 1.1.1.50 (3alpha-hydroxysteroid 3-dehydrogenase (Si-specific)); 1.1.1.n11 (succinic semialdehyde reductase)

The same reaction in each source database:
- SABIO-RK 10634: H+ + NADPH + Camphorquinone = Unknown + NADP+
